Caption: Perspective model of regeneration-competent adult mammalian central nervous system axons.Manipulation of mTOR pathway, centrally involved in protein synthesis, results in one of the most robust effects on axon regeneration. Several transcription factors (TFs) that control the cell differentiation/de-differentiation status are pivotal in axon regeneration. In addition to these two kinds of well-known players, direct modulation of cytoskeletal dynamics and membrane traffic has been shown to play critical roles in axon regrowth after injury, including TC10 signal (shown in red) and Rab11 signal (shown in blue). A complex of TC10 and Exo70 (a component of the exocyst tethering complex) is essential for membrane addition at the growth cones. TC10 also limits axon retraction through microtubule stabilization at the growth cone neck. We presume that PAK, one of TC10 effectors, could phosphorylate and inactivate the microtubule destabilizing protein stathmin there. Active Rab11 binds to kinesin through FIP adaptor molecules and regulates anterograde transport of recycling endosomes. Black lines: microtubules. Orange two-way arrows: microtubule bunding and stabilization. Gradient orange lightning: axon injury. TFs: Transcription factors.
Paper: TC10 as an essential molecule in axon regeneration through membrane supply and microtubule stabilization. Takeshi Nakamura, et al. Neural Regen Res. 2022 Jan;17(1):87-88. PMC8451582, F1
Pathway figure: TC10 as an essential molecule in axon regeneration through membrane supply and microtubule stabilization
